Category: Small
Organism: Homo sapiens
Source: UniProt tissue, tissue

Members (11):
CHST5, FIBCD1, HTR3A, HTR3B, MET, MT-RNR2, NOXO1, PLCL1, PRSS33, SORBS2, USH2A